A glycan

Properties:
* Mass: 1272.1 (Cer)
* Composition: (Gal)1 (GalNAc)2 (Glc)1 (GlcA)1 (GlcNAc)1 (Man)1 (Cer)1

This glycan is VI3GlcAb-Ap6-Cer.
KEGG glycan G01094
Also called: (Gal)1 (GalNAc)2 (Glc)1 (GlcA)1 (GlcNAc)1 (Man)1 (Cer)1

Cross-references:
* CCSD
* GlyTouCan: G99507DB
* JCGGDB: JCGG-STR027615
* LipidBank: GSG2021
